Pathway figure: Relationship between lipid metabolism and OA pathogenesis
Paper: The role of metabolites in the progression of osteoarthritis: Mechanisms and advances in therapy. Xiaofeng Liu, et al. J Orthop Translat. 2025 Jan;50(NA). PMC11762942, F4
Automatic matches of the figure's words to Homo sapiens gene names (unchecked): CH25H, HIF1A, NOX4, CYP7B1

Caption: Schematic representation of the relationship between lipid metabolism and OA pathogenesis.The CH25H-CYP7B1-RORα axis of cholesterol metabolism regulates OA. Omega-3 PUFAs inhibit the expression of COX-2, IL-1and TNF-α by inhibiting the NF-κB signaling pathway. SFA promotes IL-6 expression by activating the HIF1α pathway. Omega-6 PUFA regulates ROS production through the NOX-4 signaling pathway, thereby promoting IL-6 expression and exacerbating the progression of OA
